RHEA:62752: pravastatin lactone + H2O = pravastatin diol lactone + (S)-2-methylbutanoate + H(+)

Left side:
- pravastatin lactone: CHEBI:145933; formula C23H34O6, charge 0; SMILES CC[C@H](C)C(=O)O[C@H]1C[C@H](O)C=C2C=C[C@H](C)[C@H](CC[C@@H]3C[C@@H](O)CC(=O)O3)[C@H]21
- H2O [water]: CHEBI:15377; formula H2O, charge 0; SMILES O
Right side:
- pravastatin diol lactone [(4R,6R)-6-{2-[(1S,2S,6S,8S,8aR)-6,8-dihydroxy-2-methyl-1,2,6,7,8,8a-hexahydronaphthalen-1-yl]ethyl}-4-hydroxyoxan-2-one]: CHEBI:145931; formula C18H26O5, charge 0; SMILES C[C@H]1C=CC2=C[C@@H](O)C[C@H](O)[C@@H]2[C@H]1CC[C@@H]1C[C@@H](O)CC(=O)O1
- (S)-2-methylbutanoate: CHEBI:145932; formula C5H9O2, charge -1; SMILES CC[C@H](C)C(=O)[O-]
- H(+) [hydron]: CHEBI:15378; formula H, charge 1; SMILES [H+]
Reaction SMILES (left to right): [H][C@@]12C(=C[C@@H](O)C[C@@H]1OC(=O)[C@@H](C)CC)/C=C\[C@H](C)[C@@H]2CC[C@@H]1C[C@@H](O)CC(=O)O1.[H]O[H]>>[H][C@@]12C(=C[C@@H](O)C[C@@H]1O)/C=C\[C@H](C)[C@@H]2CC[C@@H]1C[C@@H](O)CC(=O)O1.CC[C@H](C)C(=O)[O-].[H+]
Status: approved, chemically balanced.

Enzymes curated in Swiss-Prot (1 proteins, 1 organisms):
- Penicillium rubens (strain ATCC 28089 / DSM 1075 / NRRL 1951 / Wisconsin 54-1255) (Penicillium chrysogenum): PcEST, Lovastatin esterase (B6H6L7; physiological direction left-to-right; experimental; PMID:28619444)

Literature: PMID:31839596, PMID:28619444
